Road to transplant tolerance is paved with good dendritic cells
The road to transplant tolerance is paved with good dendritic cells. Gilles Benichou, et al. Eur J Immunol. ;43(3):584-588. PMC3755461, F1

Treg activation: CBA (H-2k) mice were injected with CTLA-4-DCs from CBK mice (CBA mice expressing MHC class I, Kb transgene). Presentation of Kb determinants by self-MHC class II Ak/Ek (indirect presentation), in the absence of proper costimulation, leads to activation/expansion of some CD4+regulatory T cells (Tregs). Teff suppression: Upon adoptive transfer, Tregs recognizing Ak/Ek-Kb peptide complexes presented on (B6 x BALB/c) F1 donor cells (indirect pathway) suppress the alloresponse of CBA CD4+ effector T cells (Teff) recognizing donor MHC class II Ab molecules (direct pathway) presented on the same F1 APCs (three cell model). Teff suppression is mediated via IL-10 and TGFβ and potentially some cognate interactions between Tregs and Teff (T-T interaction).
